wnt1 (ZFIN:ZDB-GENE-980526-526)
Organism: Danio rerio
Type: Gene Ontology causal activity model

Annotated activities:
- wnt1 acts causally upstream of or within cerebellum morphogenesis [PMID 18423594]
- wnt1 acts causally upstream of or within midbrain-hindbrain boundary development [PMID 12591239]
- wnt1 acts causally upstream of or within brain segmentation [PMID 15659486]
- wnt1 acts causally upstream of or within fourth ventricle development [PMID 18191121]
- wnt1 acts causally upstream of or within hindbrain development [PMID 15659486]